Reaction: L-Glutamine + Glyoxylate <-> Glycine + 2-Oxoglutaramate (SABIO-RK)

Homo sapiens: 2-aminoadipate transaminase (EC 2.6.1.39), AADAT (Q8N5Z0). Source: Substrate specificity and structure of human aminoadipate aminotransferase/kynurenine aminotransferase II (PMID 18620547).
  Glyoxylate + L-Glutamine => 2-Oxoglutaramate + Glycine; cofactor Pyridoxal phosphate; rate law Michaelis-Menten; recombinant; pH 7.4, 37 °C; concentration(unknown compound) 0.04 mg/ml, kcat/Km(L-Glutamine) 196.7 M^-1 s^-1, concentration(L-Glutamine) 0.00047 to 0.03 M, kcat 1.592 ± 0.2767 s^-1, concentration(Glyoxylate) 0.03 M, Km(L-Glutamine) 0.0081 ± 0.0029 M, concentration(Pyridoxal phosphate) 4e-05 M
Rattus norvegicus: glutamine---pyruvate transaminase (EC 2.6.1.15).
  L-Glutamine + Glyoxylate => Glycine + 2-Oxoglutaramate; rate law Michaelis-Menten; pH 8.4, 37 °C; Keq 1.82 ± 0.3, Km(Glyoxylate) 0.008 M, Keq 607 ± 100, Vmax 0.0001139 mol s^-1 g^-1, concentration(Glyoxylate) 0 to 0.02 M, concentration(L-Glutamine) 0.02 M
Rattus norvegicus: glutamine---pyruvate transaminase (EC 2.6.1.15). Source: Activity of liver glutamine transaminase toward L-gamma-glutamyl hydrazones of alpha-keto acids (PMID 4762917).
  L-Glutamine + Glyoxylate => 2-Oxoglutaramate + Glycine; tissue liver; rate law Michaelis-Menten; pH 8.4, 37 °C; Vmax 0.0001167 mol s^-1 g^-1, concentration(Glyoxylate) 0.02 M, Km(L-Glutamine) 0.006 M
Rattus norvegicus: glutamine---pyruvate transaminase (EC 2.6.1.15). Source: The glutamine transaminase-omega-amidase system in rat and human brain (PMID 894284).
  L-Glutamine + Glyoxylate => 2-Oxoglutaramate + Glycine; tissue liver; rate law Michaelis-Menten; pH 9, 37 °C; Km(Glyoxylate) 0.0015 M, Vmax 4.417e-06 mol s^-1 g^-1, concentration(L-Glutamine) 0.02 M, concentration(Glyoxylate) 0 to 0.02 M